7 alpha-hydroxy-3-oxo-4-cholestenoic acid
Mus musculus, Comparative Toxicogenomics Database, MeSH C056891

Effects on cell and tissue processes:
- [Anticholesteremic Agents affects regulation of bile acid biosynthetic process] which results in increased abundance of 7 alpha-hydroxy-3-oxo-4-cholestenoic acid, in Liver (PMID 28275691)
